MNXR166897: Activation of docosanoic acid for transport

Reaction: diphosphate + docosanoyl-CoA + AMP = ATP + docosanoate + CoA
Mass and charge balanced.
Compounds:
- diphosphate (MNXM11; chebi:33019), HO7P2, charge -3, SMILES [H]OP(=O)([O-])OP(=O)([O-])[O-]
- docosanoyl-CoA (MNXM726559; chebi:65059), C43H74N7O17P3S, charge -4, SMILES CCCCCCCCCCCCCCCCCCCCCC(=O)SCCNC(=O)CCNC(=O)[C@H](O)C(C)(C)COP(=O)([O-])OP(=O)([O-])OC[C@H]1O[C@@H](N2C=NC3=C2N=CN=C3N)[C@H](O)[C@@H]1OP(=O)([O-])[O-]
- AMP (MNXM728294; chebi:456215), C10H12N5O7P, charge -2, SMILES NC1=NC=NC2=C1N=CN2[C@@H]1O[C@H](COP(=O)([O-])[O-])[C@@H](O)[C@H]1O
- ATP (MNXM3; chebi:30616), C10H12N5O13P3, charge -4, SMILES NC1=NC=NC2=C1N=CN2[C@@H]1O[C@H](COP(=O)([O-])OP(=O)([O-])OP(=O)([O-])[O-])[C@@H](O)[C@H]1O
- docosanoate (MNXM7102; chebi:23858), C22H43O2, charge -1, SMILES CCCCCCCCCCCCCCCCCCCCCC(=O)[O-]
- CoA (MNXM727276; chebi:57287), C21H32N7O16P3S, charge -4, SMILES CC(C)(COP(=O)([O-])OP(=O)([O-])OC[C@H]1O[C@@H](N2C=NC3=C2N=CN=C3N)[C@H](O)[C@@H]1OP(=O)([O-])[O-])[C@@H](O)C(=O)NCCC(=O)NCCS
EC numbers: 6.2.1.3 (long-chain-fatty-acid--CoA ligase)

The same reaction in each source database:
- BiGG DOCOSACT (Activation of docosanoic acid for transport): AMP C10H12N5O7P + Diphosphate + Docosanoyl Coenzyme A = ATP C10H12N5O13P3 + Coenzyme A + Behenate, Docosanoate
- BiGG HMR_2973 (Long-Chain-Fatty-Acid Coenzyme A Ligase): AMP C10H12N5O7P + Diphosphate + Docosanoyl Coenzyme A = Coenzyme A + ATP C10H12N5O13P3 + Behenate, Docosanoate
- Rhea 33635: docosanoate + ATP + CoA = docosanoyl-CoA + AMP + diphosphate
- ModelSEED rxn37324 (acyl-coenzyme A ligase; ACS3; FAA1; LCFA synthetase; RXN-7904.c.metaexp.CPD-10279_DOCOSANOATE; acyl coenzyme A synthetase; acyl-CoA ligase; acyl-CoA synthetase; acyl-activating enzyme; arachidonyl-CoA synthetase; fatty acid CoA ligase; fatty acid elongase; fatty acid thiokinase (long chain); fatty acyl-coenzyme A synthetase; lignoceroyl-CoA synthase; long chain fatty acyl-CoA synthetase; long-chain acyl CoA synthetase; long-chain acyl-CoA synthetase I; long-chain acyl-CoA synthetase II; long-chain acyl-coenzyme A synthetase; long-chain fatty acid:CoA ligase (AMP-forming); long-chain fatty acyl coenzyme A synthetase; long-chain-fatty-acid-CoA ligase; oleoyl-CoA synthetase; palmitoyl coenzyme A synthetase; palmitoyl-CoA ligase; palmitoyl-CoA synthase; pristanoyl-CoA synthetase; stearoyl-CoA synthetase; thiokinase): ATP + CoA + Docosanoate = PPi + AMP + H+ + Behenoyl-CoA
- ModelSEED rxn37326 (acyl-coenzyme A ligase; ACS3; FAA1; LCFA synthetase; RXN-7904.d.metaexp.CPD-10279_DOCOSANOATE; acyl coenzyme A synthetase; acyl-CoA ligase; acyl-CoA synthetase; acyl-activating enzyme; arachidonyl-CoA synthetase; fatty acid CoA ligase; fatty acid elongase; fatty acid thiokinase (long chain); fatty acyl-coenzyme A synthetase; lignoceroyl-CoA synthase; long chain fatty acyl-CoA synthetase; long-chain acyl CoA synthetase; long-chain acyl-CoA synthetase I; long-chain acyl-CoA synthetase II; long-chain acyl-coenzyme A synthetase; long-chain fatty acid:CoA ligase (AMP-forming); long-chain fatty acyl coenzyme A synthetase; long-chain-fatty-acid-CoA ligase; oleoyl-CoA synthetase; palmitoyl coenzyme A synthetase; palmitoyl-CoA ligase; palmitoyl-CoA synthase; pristanoyl-CoA synthetase; stearoyl-CoA synthetase; thiokinase): ATP + CoA + Docosanoate = PPi + AMP + H+ + Behenoyl-CoA
- ModelSEED rxn37330 (acyl-coenzyme A ligase; ACS3; FAA1; LCFA synthetase; RXN-7904.m.metaexp.CPD-10279_DOCOSANOATE; acyl coenzyme A synthetase; acyl-CoA ligase; acyl-CoA synthetase; acyl-activating enzyme; arachidonyl-CoA synthetase; fatty acid CoA ligase; fatty acid elongase; fatty acid thiokinase (long chain); fatty acyl-coenzyme A synthetase; lignoceroyl-CoA synthase; long chain fatty acyl-CoA synthetase; long-chain acyl CoA synthetase; long-chain acyl-CoA synthetase I; long-chain acyl-CoA synthetase II; long-chain acyl-coenzyme A synthetase; long-chain fatty acid:CoA ligase (AMP-forming); long-chain fatty acyl coenzyme A synthetase; long-chain-fatty-acid-CoA ligase; oleoyl-CoA synthetase; palmitoyl coenzyme A synthetase; palmitoyl-CoA ligase; palmitoyl-CoA synthase; pristanoyl-CoA synthetase; stearoyl-CoA synthetase; thiokinase): ATP + CoA + Docosanoate = PPi + AMP + H+ + Behenoyl-CoA
- ModelSEED rxn37335 (acyl-coenzyme A ligase; ACS3; FAA1; LCFA synthetase; RXN-7904.v.metaexp.CPD-10279_DOCOSANOATE; acyl coenzyme A synthetase; acyl-CoA ligase; acyl-CoA synthetase; acyl-activating enzyme; arachidonyl-CoA synthetase; fatty acid CoA ligase; fatty acid elongase; fatty acid thiokinase (long chain); fatty acyl-coenzyme A synthetase; lignoceroyl-CoA synthase; long chain fatty acyl-CoA synthetase; long-chain acyl CoA synthetase; long-chain acyl-CoA synthetase I; long-chain acyl-CoA synthetase II; long-chain acyl-coenzyme A synthetase; long-chain fatty acid:CoA ligase (AMP-forming); long-chain fatty acyl coenzyme A synthetase; long-chain-fatty-acid-CoA ligase; oleoyl-CoA synthetase; palmitoyl coenzyme A synthetase; palmitoyl-CoA ligase; palmitoyl-CoA synthase; pristanoyl-CoA synthetase; stearoyl-CoA synthetase; thiokinase): ATP + CoA + Docosanoate = PPi + AMP + H+ + Behenoyl-CoA
- ModelSEED rxn37340 (acyl-coenzyme A ligase; ACS3; FAA1; LCFA synthetase; RXN-7904.x.metaexp.CPD-10279_DOCOSANOATE; acyl coenzyme A synthetase; acyl-CoA ligase; acyl-CoA synthetase; acyl-activating enzyme; arachidonyl-CoA synthetase; fatty acid CoA ligase; fatty acid elongase; fatty acid thiokinase (long chain); fatty acyl-coenzyme A synthetase; lignoceroyl-CoA synthase; long chain fatty acyl-CoA synthetase; long-chain acyl CoA synthetase; long-chain acyl-CoA synthetase I; long-chain acyl-CoA synthetase II; long-chain acyl-coenzyme A synthetase; long-chain fatty acid:CoA ligase (AMP-forming); long-chain fatty acyl coenzyme A synthetase; long-chain-fatty-acid-CoA ligase; oleoyl-CoA synthetase; palmitoyl coenzyme A synthetase; palmitoyl-CoA ligase; palmitoyl-CoA synthase; pristanoyl-CoA synthetase; stearoyl-CoA synthetase; thiokinase): ATP + CoA + Docosanoate = PPi + AMP + H+ + Behenoyl-CoA
- VMH DOCOSACT: ATP + Coenzyme A + Behenic acid => AMP + Diphosphate + docosanoylcoa
- VMH HMR_2973: ATP + Coenzyme A + Behenic acid => AMP + Diphosphate + docosanoylcoa
